Cystine/glutamate transporter
Class: transporter
Family: SLC7 family
Genes: human SLC7A11; mouse Slc7a11; rat Slc7a11

Ligands:
- HG106 (inhibitor, inhibition; human; PMID 31874110)
- imidazole ketone erastin (inhibitor, inhibition; pIC50 7.5; human; PMID 30799221)
- quisqualate (inhibitor, inhibition; pIC50 5.3; human; PMID 20303751)